# Nonaketamide tricyclic intermediate
KEGG compound C18294

[Properties]
  Formula: C19H14NO6SR

[Reactions]
  Nonaketamide monocyclic intermediate <=> Nonaketamide tricyclic intermediate (R09188)
  Nonaketamide tricyclic intermediate <=> Pretetramid (R09196)

[Pathways]
  Tetracycline biosynthesis (map00253)
  Biosynthesis of type II polyketide products (map01057)
  Metabolic pathways (map01100)
  Biosynthesis of secondary metabolites (map01110)

[Modules]
  Type II polyketide backbone biosynthesis, acyl-CoA + malonyl-CoA => polyketide (M00778)

[Comment]
  Generic compound in reaction hierarchy

[Cross-references]
  PubChem: 103061476
  ChEBI: 81645
